3rd US-EU Workshop Systems level understanding of DNA damage responses
3rd US-EU Workshop Systems level understanding of DNA damage responses. Miriam Sander, et al. Mutat Res. ;692(1-2):53-60. PMC2948618, F3

(A) In response to DNA damage Eukaryotic cells activate a complex signaling network to arrest cell cycle, initiate repair, or induce apoptosis. In addition to ATM/Chk2 and ATR/Chk1 a third DNA damage signaling pathway mediated by p38 MAPK-activation of MAPKAP kinase 2 (MK2). Adapted and reprinted with permission from Mol Cell. 2005 Jan 7;17(1):37-48. (B) Detailed knowledge of DNA damage induced signaling pathways has great potential for personalized cancer treatments. Using Xengraft models Yaffe and colleagues have demonstrated that ATM inhibition can result in either pronounced chemoresistance or chemosensitization to DNA damaging agents. They have demonstrated how DNA damage signaling networks can be rewired and showed how pathway focused diagnostics can be used to successfully predict therapeutic outcomes in cancer treatment. Special thanks to H. Christian Reinhardt for creating the figure; adapted and reprinted with permission from Cell Cycle. 2009 Oct 1;8(19):3112-9).

Text mining of the figure suggests these Homo sapiens genes: ATM, ATR, CDC25A, CDC25B, CDC25C
